Reaction: N-(tetracosanoyl)-sphing-4-enine [side 1] = N-(tetracosanoyl)-sphing-4-enine [side 2]
Mass and charge balanced. Transport between compartments.
Compounds:
- N-(tetracosanoyl)-sphing-4-enine (MNXM1092734; biggM:crm_pf_18_1_24_0)

The same reaction in each source database:
- BiGG: N-(tetracosanoyl)-sphing-4-enine [cytosol] = N-(tetracosanoyl)-sphing-4-enine [Golgi]

Names: Ceramide transport protein(plasmodium)

Source identifiers: BiGG CERpfT1gt_18_1_24_0
MetaNetX MNXR155216
